One subsystem of Corynebacterium tuberculostearicum strain DSM 44922 (BioModels MODEL2407310001), a genome-scale metabolic model of Corynebacterium tuberculostearicum: 8 reactions and 5 genes.
The model assigns no subsystems; reactions are grouped by the KEGG pathway of their KEGG reaction, so a group may be only a fragment of its pathway.

1. Pyridoxal 5-phosphate synthase, EC 4.3.3.6
   Glyceraldehyde 3-phosphate + L-Glutamine + D-Ribulose 5-phosphate <-> L-Glutamate + 3 H2O + H+ + Phosphate + Pyridoxal 5'-phosphate  (cytosol)
   Genes: WP_040424867.1 and WP_179387427.1

2. O-Phospho-4-hydroxy-L-threonine:2-oxoglutarate aminotransferase, EC 2.6.1.52
   L-Glutamate + 2-Oxo-3-hydroxy-4-phosphobutanoate -> 2-Oxoglutarate + O-Phospho-4-hydroxy-L-threonine  (cytosol)
   Genes: WP_179386198.1

3. Pyridoxal 5-phosphate phosphatase, EC 3.1.3.74
   H2O + Pyridoxal 5'-phosphate -> Phosphate + Pyridoxal  (cytosol)
   Genes: WP_005324369.1

4. Pyridoxal kinase, EC 2.7.1.35
   ATP + Pyridoxal -> ADP + H+ + Pyridoxal 5'-phosphate  (cytosol)
   Genes: WP_005324206.1

5. Hypothetical enyme, EC 3.1.3.74
   H2O + Pyridoxamine 5'-phosphate -> Phosphate + Pyridoxamine  (cytosol)

6. Pyridoxamine kinase, EC 2.7.1.35
   ATP + Pyridoxamine -> ADP + H+ + Pyridoxamine 5'-phosphate  (cytosol)
   Genes: WP_005324206.1

7. Pyridoxine 5-phosphate phosphatase, EC 3.1.3.74
   H2O + Pyridoxine 5'-phosphate -> Phosphate + Pyridoxine  (cytosol)

8. Pyridoxine kinase, EC 2.7.1.35
   ATP + Pyridoxine -> ADP + H+ + Pyridoxine 5'-phosphate  (cytosol)
   Genes: WP_005324206.1

Subsystem: Vitamin B6 metabolism